UBIAD1 (Homo sapiens): relations recorded in Comparative Toxicogenomics Database
Gene-to-gene relations here were derived automatically, often by joining two papers through a shared chemical. They need not mean that one gene acts on the other.

UBIAD1 catalyses a step that follows the step catalysed by APOE [PMID 15952022, 16847429, 20953171].
UBIAD1 controls consumption of vitamin K [PMID 20953171].
UBIAD1 controls production of menaquinone-4 [PMID 20953171, 24085302, 25742604, 25874989].
UBIAD1 has its expression controlled by INS [PMID 28628672].
UBIAD1 is affected by 17beta-estradiol [PMID 23019147, 31614463]; 2,3,7,8-tetrachlorodibenzodioxine [PMID 21998131, 33387578]; 3-isobutyl-1-methyl-7H-xanthine [PMID 28628672]; aflatoxin B1 [PMID 28458013]; all-trans-retinoic acid [PMID 33167477]; benzo[a]pyrene [PMID 20064835, 22316170]; bisphenol F [PMID 28628672]; cadmium atom [PMID 35301059]; calcitriol [PMID 16002434]; cisplatin [PMID 19561079]; copper(II) sulfate [PMID 19549813]; cyclosporin A [PMID 20106945]; cylindrospermopsin [PMID 24921660]; dexamethasone [PMID 28628672]; indometacin [PMID 28628672]; isotretinoin [PMID 20436886]; lead(0) [PMID 19921347]; methylarsonous acid [PMID 23487506]; perfluorononanoic acid [PMID 32588087]; temozolomide [PMID 31758290]; valproic acid [PMID 23179753].